COL18A1: pathway-derived functional interactions
Reactome functional interaction network. Organism: Homo sapiens.

COL18A1 inhibits (-) [inhibition] MMP13, MMP2, MMP9, PRSS2.
COL18A1 is acted on by [catalysis] CRTAP, CTSB, CTSD, CTSK, CTSL, P3H1, PPIB.
COL18A1 is acted on by [expression control] NFIC, SP1, TAL1.
COL18A1 is functionally linked, without direction, to [same complex, shared input] ITGA3, ITGA5, ITGAV, ITGB1, ITGB3, ITGB5, LAMA1, LAMB1, LAMC1, SERPINH1.
COL18A1 is functionally linked, without direction, to [shared input] COL15A1.